Drug: Bisulepin
KEGG drug D07532

Properties
- Formula: C17H21NS2
- Exact mass: 303.1115
- Mol weight: 303.49

Efficacy
- Antiallergic, H1 receptor antagonist

Targets
- HRH1

Pathways of the targets
- Neuroactive ligand-receptor interaction (hsa04080)
- Inflammatory mediator regulation of TRP channels (hsa04750)

Classification
- Target-based classification of drugs > G Protein-coupled receptors > Rhodopsin family > Histamine > HRH1

Cross-references
- CAS: 5802-61-9
- PubChem: 51091855
- LigandBox: D07532
- NIKKAJI: J21.372A
